Illustration of the transformation pathway for BaTiO3 precursor powders from an aqueous solution, from an amorphous network (step 1) at low temperatures to crystallization of BaTiO3 (step 3) through reaction of the intermediate phases (step 2)
Structures and Role of the Intermediate Phases on the Crystallization of BaTiO3 from an Aqueous Synthesis Route. Kristine Bakken, et al. ACS Omega. 2021 Apr 13;6(14):9567-9576. PMC8047748, F7

Illustration of the transformation pathway for BaTiO3 precursor powders from an aqueous solution, from an amorphous network (step 1) at low temperatures to crystallization of BaTiO3 (step 3) through reaction of the intermediate phases (step 2). The intermediate phases consist locally of small domains of BaCO3 with a calcite structure and a Ti-rich phase with a BaTi4O9 structure, although there is limited long-range order for both phases. Structures made by VESTA.
